Text mining of the figure suggests these Homo sapiens genes: IDE, IL2, APOE, EGFR, ALB, TTR, MAPK11, F2, MMP3, APP, MAPK10, MAOB, PLG, C9, MAP2K1, SRC, HRAS, FGFR1, NOS3, HSP90AA1, CDK2, CD68, TNF

Caption: Schematic representation of the interaction effects of enriched KEGG pathway terms and putative target proteins identified in the present study. Green rectangles represent putative target proteins identified in this study. Carmine characters represent enriched KEGG pathway terms. The left panel shows potential MOAs that are directly related to Aβ synthesis, transport, degradation, and clearance. The right panel shows MOAs that are indirectly linked or irrelevant to Aβ.
Paper: In Silico Investigation of the Pharmacological Mechanisms of Beneficial Effects of Ginkgo biloba L. on Alzheimer’s Disease. Hongxiang Li, et al. Nutrients. 2018 May;10(5):589. PMC5986469, F8
Pathway figure: The interaction effects of enriched KEGG pathway terms and putative target proteins identified in the present study
